Organism: Homo sapiens
Source: DisGeNet, disease

Members (6):
DNM1L, FOXRED1, NDUFS2, NDUFV2, SCO2, TMEM70

Category: Mitochondrial Encephalomyopathies